LINC01179 (Homo sapiens): relations recorded in Comparative Toxicogenomics Database

LINC01179 is affected by bisphenol A [PMID 31715268]; methylisothiazolinone [PMID 31629900].